Model-Driven Redox Pathway Manipulation for Improved Isobutanol Production in Bacillus subtilis Complemented with Experimental Validation and Metabolic Profiling Analysis
Model-Driven Redox Pathway Manipulation for Improved Isobutanol Production in Bacillus subtilis Complemented with Experimental Validation and Metabolic Profiling Analysis. Haishan Qi, et al. PLoS One. 2014;9(4):e93815. PMC3976320, Figure 1

Data represented in silico flux distribution of different isobutanol-producing strains (top BSUL03, middle BSUL04, down BSUL05). Bold red and green lines represented the increased and decreased flux, respectively. The blue marks represented the targets for redox pathway engineering in this work. Abbreviations were listed in previous work . Part of the flux data in central metabolism were taken from previous work .
